# MIP (major intrinsic protein of lens fiber)

Organism: Homo sapiens
Source: PhosphoSitePlus regulatory sites

Modified sites with a known effect (3):
- S229 phosphorylation: LLFPRLKsISERLSV | function: activity, induced; molecular association, regulation; protein conformation | protein binding: Calmodulin (disrupted) | PMID 27660387; 38032258
- S231 phosphorylation: FPRLKSIsERLSVLK | function: activity, induced; molecular association, regulation | protein binding: Calmodulin (disrupted) | PMID 18081321; 38032258
- S235 phosphorylation: KSISERLsVLKGAKP | function: activity, induced; molecular association, regulation; protein conformation | protein binding: Calmodulin (disrupted) | PMID 18081321; 27660387; 38032258

Protein type: Channel, misc.; Membrane protein, integral; Membrane protein, multi-pass; Transporter, aquaporin family
UniProt: P30301
